MNXR164846: reaction in the MetaNetX namespace

Reaction: malonyl-[PedD acyl-carrier protein] + H(+) + (4R,5R)-5-hydroxy-4-methyl-3-methylidenehexanoyl-[PedI polyketide synthase] = a holo [PedD acyl-carrier protein] + CO2 + a 2-[(2R,5R,6R)-2-hydroxy-5,6-dimethyl-4-methylideneoxan-2-yl]acetyl-[PedI polyketide synthase]
Mass and charge balanced.
Compounds:
- malonyl-[PedD acyl-carrier protein] (MNXM1089783; metacycM:Malonyl-PedD), C17H26N3O11PS*2, charge -2, SMILES [*]N[C@@H](COP(=O)([O-])OCC(C)(C)[C@@H](O)C(=O)NCCC(=O)NCCSC(=O)CC(=O)[O-])C([*])=O
- H(+) (MNXM1; mnx:PROTON), H, charge 1, SMILES [H+]
- (4R,5R)-5-hydroxy-4-methyl-3-methylidenehexanoyl-[PedI polyketide synthase] (MNXM743984; metacycM:PedI-intermediate-4), C22H37N3O10PS*2, charge -1, SMILES [*]N[C@@H](COP(=O)([O-])OCC(C)(C)[C@@H](O)C(=O)NCCC(=O)NCCSC(=O)CC(=C)[C@@H](C)[C@@H](C)O)C([*])=O
- a holo [PedD acyl-carrier protein] (MNXM1089797; metacycM:PedD-ACP), C14H25N3O8PS*2, charge -1, SMILES [*]N[C@@H](COP(=O)([O-])OCC(C)(C)[C@@H](O)C(=O)NCCC(=O)NCCS)C([*])=O
- CO2 (MNXM13; chebi:16526), CO2, charge 0, SMILES O=C=O
- a 2-[(2R,5R,6R)-2-hydroxy-5,6-dimethyl-4-methylideneoxan-2-yl]acetyl-[PedI polyketide synthase] (MNXM743985; metacycM:PedI-intermediate-5), C24H39N3O11PS*2, charge -1, SMILES [*]N[C@@H](COP(=O)([O-])OCC(C)(C)[C@@H](O)C(=O)NCCC(=O)NCCSC(=O)C[C@@]1(O)CC(=C)[C@@H](C)[C@@H](C)O1)C([*])=O
EC numbers: 2.3.1

The same reaction in each source database:
- MetaCyc RXN-20485: (4R,5R)-5-hydroxy-4-methyl-3-methylidenehexanoyl-[PedI polyketide synthase] + malonyl-[PedD acyl-carrier protein] + H+ => a 2-[(2R,5R,6R)-2-hydroxy-5,6-dimethyl-4-methylideneoxan-2-yl]acetyl-[PedI polyketide synthase] + a holo [PedD acyl-carrier protein] + CO2
